1-16:0-2-lysophosphatidylinositol (cpd32433) in ModelSEED biochemistry

formula C25H48O12P, charge -1, mass 571.621; SMILES CCCCCCCCCCCCCCCC(=O)OC[C@@H](O)COP(=O)([O-])O[C@@H]1[C@H](O)[C@H](O)[C@@H](O)[C@H](O)[C@H]1O; InChIKey UOXRPRZMAROFPH-OAOCPRPWSA-M

Synonyms: (2R)-3-(palmitoyloxy)-2-hydroxypropyl (1S,2R,3R,4S,5S,6R)-2,3,4,5,6-pentahydroxycyclohexyl phosphate; 1-hexadecanoyl-sn-glycero-3-phosphoinositol; 1-hexadecanoyl-sn-glycero-3-phospho-(1D-myo-inositol); 1-palmitoyl-sn-glycero-3-phosphoinositol; 1-palmitoyl-GPI; 1-palmitoyl-GPI (16:0); 1-palmitoyl-sn--glycero-3-phospho-D-myo-inositol(1-); 1-palmitoylglycerophosphoinositol

MetaCyc CPD-21233; ChEBI 72833

Formed in:
- H2O + 1-Hexadecanoyl-2-(9Z-octadecenoyl)-sn-glycero-3-phospho-1'-myo- inositol => H+ + Oleate + 1-16:0-2-lysophosphatidylinositol (rxn51935)
Consumed in:
- Arachidonyl-CoA + 1-16:0-2-lysophosphatidylinositol <=> CoA + 1-hexadecanoyl-2-(5Z,8Z,11Z,14Z-eicosatetraenoyl)-sn-glycero-3-phospho-D-myo-inositol (rxn50433)
- Palmitoyl-CoA + 1-16:0-2-lysophosphatidylinositol <=> CoA + 1,2-dihexadecanoyl-sn-glycero-3-phospho-(1D-myo-inositol) (rxn50434)
- strcoa + 1-16:0-2-lysophosphatidylinositol <=> CoA + 1-hexadecanoyl-2-octadecanoyl-sn-glycero-3-phospho-(1D-myo-inositol) (rxn50435)
- Oleoyl-CoA + 1-16:0-2-lysophosphatidylinositol <=> CoA + 1-Hexadecanoyl-2-(9Z-octadecenoyl)-sn-glycero-3-phospho-1'-myo- inositol (rxn50436)
- Linoleoyl-CoA + 1-16:0-2-lysophosphatidylinositol <=> CoA + 1-16:0-2-18:2-phosphatidylinositol (rxn50437)
- Lauroyl-CoA + 1-16:0-2-lysophosphatidylinositol <=> CoA + 1-hexadecanoyl-2-dodecanoyl-sn-glycero-3-phospho-(1D-myo-inositol) (rxn50693)